MNXR172378: nitrite reductase (cytochrome; ammonia-forming)

Reaction: nitrite (MNXM107) + 6 reduced methyl viologen (MNXM160811) = 6 paraquat dichloride (MNXM726935) + NH4(+) (MNXM729302) + 2 H2O (WATER)
Not balanced or not checked.
Compounds:
- nitrite (MNXM107; chebi:16301), NO2, charge -1, SMILES O=N[O-]
- reduced methyl viologen (MNXM160811; metacycM:CPD-15893), C12H16N2, charge 0, SMILES CN1C=CC(C2C=CN(C)C=C2)C=C1
- paraquat dichloride (MNXM726935; chebi:28786), C12H14Cl2N2, charge 0, SMILES C[N+]1=CC=C(C2=CC=[N+](C)C=C2)C=C1.[Cl-].[Cl-]
- NH4(+) (MNXM729302; chebi:28938), H4N, charge 1, SMILES [H][N+]([H])([H])[H]
- H2O (WATER; mnx:WATER), H2O, charge 0, SMILES [H]O[H]
EC numbers: 1.7.2.2 (nitrite reductase (cytochrome; ammonia-forming))

The same reaction in each source database:
- SABIO-RK 14523: 7 H+ + Nitrite + 6 Reduced methyl viologen = 2 H2O + NH3 + 6 Methyl viologen
